IL5: pathway-derived functional interactions
Reactome functional interaction network. Organism: Homo sapiens.

IL5 acts on [activation, same complex, shared input] PIK3CA, PIK3R1, STAT5A, STAT5B.
IL5 acts on [catalysis] HRAS, KRAS, NRAS.
IL5 acts on and is acted on by [catalysis, same complex, shared input] CSF2RB, IL5RA, JAK2.
IL5 acts on and is acted on by [catalysis, shared input] CSF2, CSF2RA, IL3, IL3RA.
IL5 is acted on by [catalysis] PRKACA.
IL5 is acted on by [expression control] CEBPA, CEBPB, ETS1, ETS2, JUN, JUND, NFKB1, POU2F1, POU2F2, SPI1.
IL5 is functionally linked, without direction, to [same complex, shared input] GAB2, GRB2, INPP5D, INPPL1, LYN, PIK3CB, PIK3CD, PTPN11, PTPN6, SDCBP, SHC1, SOS1, YWHAZ.